Mitochondrial pathway: Iron homeostasis
Species: Mus musculus
Database: MitoCarta3.0 (Rath et al. 2021, PMID:33174596)
Parent terms: is a Metals and cofactors

Members (5):
- Fth1 (ferritin heavy polypeptide 1)
- Mims2 (mitochondrial inner membrane scaffold 2): (inner membrane)
- Slc25a37 (solute carrier family 25, member 37): (inner membrane)
- Ftmt (ferritin mitochondrial): (matrix)
- Slc25a28 (solute carrier family 25, member 28): (inner membrane)
